probable transcriptional regulator (PA2588)

Organism: Pseudomonas aeruginosa PAO1
Location: Cytoplasmic
General function: regulation of transcription, DNA-templated
Specific function: sequence-specific DNA binding, DNA binding, sequence-specific DNA binding transcription factor activity